Organism: Lacticaseibacillus paracasei (strain ATCC 334 / BCRC 17002 / CCUG 31169 / CIP 107868 / KCTC 3260 / NRRL B-441) (Lactobacillus paracasei)

Member: Galactokinase, gene galK (LSEI_0664), UniProt Q03BB8, EC 2.7.1.6
  alpha-D-galactose + ATP = alpha-D-galactose 1-phosphate + ADP + H(+) [RHEA:13553]
  Location: Cytoplasm
  Evidence for the pathway: by sequence model
Member: Galactose-1-phosphate uridylyltransferase, gene galT (LSEI_0666), UniProt Q03BB6, EC 2.7.7.12
  alpha-D-galactose 1-phosphate + UDP-alpha-D-glucose = alpha-D-glucose 1-phosphate + UDP-alpha-D-galactose [RHEA:13989]
  Location: Cytoplasm
  Evidence for the pathway: by sequence model

Pathway: galactose metabolism (carbohydrate metabolism) in Lacticaseibacillus paracasei (strain ATCC 334 / BCRC 17002 / CCUG 31169 / CIP 107868 / KCTC 3260 / NRRL B-441) (Lactobacillus paracasei).
